Interleukin-6 (gene IL6, UniProt P46650, HMDBP14619); also called IL-6

Organism: Cercocebus atys
Specific function: Cytokine with a wide variety of biological functions in immunity, tissue regeneration, and metabolism. Binds to IL6R, then the complex associates to the signaling subunit IL6ST/gp130 to trigger the intracellular IL6-signaling pathway. The interaction with the membrane-bound IL6R and IL6ST stimulates 'classic signaling', whereas the binding of IL6 and soluble IL6R to IL6ST stimulates 'trans-signaling'. Alternatively, 'cluster signaling' occurs when membrane-bound IL6:IL6R complexes on transmitter cells activate IL6ST receptors on neighboring receiver cells.IL6 is a potent inducer of the acute phase response. Rapid production of IL6 contributes to host defense during infection and tissue injury, but excessive IL6 synthesis is involved in disease pathology. In the innate immune response, is synthesized by myeloid cells, such as macrophages and dendritic cells, upon recognition of pathogens through toll-like receptors (TLRs) at the site of infection or tissue injury (By similarity). In the adaptive immune response, is required for the differentiation of B cells into immunoglobulin-secreting cells. Plays a major role in the differentiation of CD4(+) T cell subsets. Essential factor for the development of T follicular helper (Tfh) cells that are required for the induction of germinal-center formation. Required to drive naive CD4(+) T cells to the Th17 lineage. Also required for proliferation of myeloma cells and the survival of plasmablast cells (By similarity).Acts as an essential factor in bone homeostasis and on vessels directly or indirectly by induction of VEGF, resulting in increased angiogenesis activity and vascular permeability. Induces, through 'trans-signaling' and synergistically with IL1B and TNF, the production of VEGF. Involved in metabolic controls, is discharged into the bloodstream after muscle contraction increasing lipolysis and improving insulin resistance (By similarity). 'Trans-signaling' in central nervous system also regulates energy and glucose homeostasis. Mediates, through GLP-1, crosstalk between insulin-sensitive tissues, intestinal L cells and pancreatic islets to adapt to changes in insulin demand (By similarity). Also acts as a myokine (By similarity). Plays a protective role during liver injury, being required for maintenance of tissue regeneration (By similarity). Also has a pivotal role in iron metabolism by regulating HAMP/hepcidin expression upon inflammation or bacterial infection (By similarity). Through activation of IL6ST-YAP-NOTCH pathway, induces inflammation-induced epithelial regeneration (By similarity).
Domains: IL6 (PF00489)

Associated metabolites
Hepcidin

Gene Ontology
Biological process: glucose homeostasis; acute-phase response; regulation of insulin secretion; response to activity; interleukin-6-mediated signaling pathway; regulation of glucagon secretion; hepatocyte proliferation; liver regeneration; positive regulation of receptor signaling pathway via STAT; T-helper 17 cell lineage commitment; vascular endothelial growth factor production
Cellular component: extracellular space
Molecular function: growth factor activity; cytokine activity; interleukin-6 receptor binding

References
PMID 7561102